Pathway figure: The TSCC in the mTORC1 signaling pathway
Paper: New insights into tuberous sclerosis complex: from structure to pathogenesis. Chao-Sheng Chen, et al. Front Cell Dev Biol. 2025;13(NA). PMC12245910, F2
Automatic matches of the figure's words to Homo sapiens gene names (unchecked): CDK1, TBC1D7, TSC2, RHEB, TSC1, DEPTOR, MTOR, MLST8

Caption: The role of the TSCC in the mTORC1 signaling pathway. (A) The TSCC, selected upstream regulators and downstream effectors. The TSCC is shown comprising a pseudo-symmetrical TSC2 dimer (blue) interacting with two intertwined TSC1 molecules (green), and one TBC1D7 molecule (orange) bound to the one end of TSC1 dimer. Selected mTORC1 upstream-input signaling and downstream-output signaling pathways and their physiological effects are shown. (B) Cells with inactivating mutations within TSC1 or TSC2 possess constitutively activated RHEB. RHEB activates the mTORC1 signaling network, leading to increased protein translation and cell growth on the one hand and decreased autophagy and apoptosis on the other hand, among many other effects, all of which results in abnormal cell growth
